N3-cyclopropyl-7-((4-(1-methylethyl)phenyl)methyl)-7H-pyrrolo(3, 2-f)quinazoline-1,3-diamine
Mus musculus, Comparative Toxicogenomics Database, MeSH C415424

Interactions in context:
- [N3-cyclopropyl-7-((4-(1-methylethyl)phenyl)methyl)-7H-pyrrolo(3, 2-f)quinazoline-1,3-diamine binds to and results in decreased activity of F2R protein] which results in increased chemical synthesis of Progesterone (PMID 22207716)
